MsmR regulon
Bacillus subtilis subsp. subtilis str. 168, RegPrecise 3

Biological process: Alpha-galactosides utilization
Effector: Alpha-galactosides
Regulator family: LacI
Regulator locus tag: BSU30260
Regulog: MsmR - Bacillales
Regulator type: Transcription factor
Regulation mode: repressor
Size: 5 genes in 1 operons
Method: comparative genomics reconstruction; positions are relative to the first gene's start codon

Regulated operons:
- msmR-msmE-msmF-msmG-melA. Site: TATTGTAACCGCTTACTTTT at -88 (score 5.5). Genes: msmR (BSU30260): Transcriptional regulator of alpha-galactoside utilization, LacI family; msmE (BSU30270): Multiple sugar ABC transporter, stachyose-binding protein; msmF (BSU30280): Multiple sugar ABC transporter, membrane-spanning permease protein MsmF; msmG (BSU30290): Multiple sugar ABC transporter, membrane-spanning permease protein MsmG; melA (BSU30300): Alpha-galactosidase (EC 3.2.1.22).
